Caption: BR biosynthesis pathway in Arabidopsis. The proposed biosynthetic pathway for BL from mevalonate (MVA) is shown with identified enzymes.
Paper: Organ-Specific Expression of Brassinosteroid-Biosynthetic Genes and Distribution of Endogenous Brassinosteroids in Arabidopsis. Yukihisa Shimada, et al. Plant Physiol. 2003 Jan;131(1):287-297. PMC166808, F1
Pathway figure: BR biosynthesis pathway in Arabidopsis
